Organism: Klebsiella pneumoniae subsp. pneumoniae (strain ATCC 700721 / MGH 78578)

Sub-pathway: chorismate from D-erythrose 4-phosphate and phosphoenolpyruvate
Step 2 of 7: 3-dehydroquinate synthase, gene aroB (KPN78578_37230), UniProt A6TF13, EC 4.2.3.4
  7-phospho-2-dehydro-3-deoxy-D-arabino-heptonate = 3-dehydroquinate + phosphate [RHEA:21968]
  Cofactors: Co(2+), Zn(2+), NAD(+)
  Location: Cytoplasm
  Function: Catalyzes the conversion of 3-deoxy-D-arabino-heptulosonate 7-phosphate (DAHP) to dehydroquinate (DHQ).
  Evidence for the pathway: by sequence model
Step 3 of 7: 3-dehydroquinate dehydratase, gene aroD (KPN78578_00720), UniProt A6T4L2, EC 4.2.1.10
  3-dehydroquinate = 3-dehydroshikimate + H2O [RHEA:21096]
  Function: Involved in the third step of the chorismate pathway, which leads to the biosynthesis of aromatic amino acids. Catalyzes the cis-dehydration of 3-dehydroquinate (DHQ) and introduces the first double bond of the aromatic ring to yield 3-dehydroshikimate.
  Evidence for the pathway: by sequence model
Step 6 of 7: 3-phosphoshikimate 1-carboxyvinyltransferase, gene aroA (KPN78578_09110), UniProt A6T701, EC 2.5.1.19
  3-phosphoshikimate + phosphoenolpyruvate => 5-O-(1-carboxyvinyl)-3-phosphoshikimate + phosphate [RHEA:21256]
  Location: Cytoplasm
  Function: Catalyzes the transfer of the enolpyruvyl moiety of phosphoenolpyruvate (PEP) to the 5-hydroxyl of shikimate-3-phosphate (S3P) to produce enolpyruvyl shikimate-3-phosphate and inorganic phosphate.
  Evidence for the pathway: by sequence model
Step 7 of 7: Chorismate synthase, gene aroC (KPN78578_26750), UniProt A6TC15, EC 4.2.3.5
  5-O-(1-carboxyvinyl)-3-phosphoshikimate = chorismate + phosphate [RHEA:21020]
  Cofactors: FMNH2
  Evidence for the pathway: by sequence model

Pathway: chorismate biosynthesis (metabolic intermediate biosynthesis) in Klebsiella pneumoniae subsp. pneumoniae (strain ATCC 700721 / MGH 78578).
